An enzyme class
Reactions measured:
- ATP + 1D-myo-Inositol 1,3,4,6-tetrakisphosphate <-> ADP + 1D-myo-Inositol 1,3,4,5,6-pentakisphosphate
- ATP + D-myo-Inositol 1,4,5-trisphosphate <-> ADP + 1D-myo-Inositol 1,4,5,6-tetrakisphosphate
- ATP + 1D-myo-Inositol 1,4,5,6-tetrakisphosphate <-> ADP + 1D-myo-Inositol 1,3,4,5,6-pentakisphosphate
- ATP + 1D-myo-Inositol 1,3,4,5-tetrakisphosphate <-> ADP + 1D-myo-Inositol 1,3,4,5,6-pentakisphosphate
- ATP + 1D-myo-Inositol 1,4,5,6-tetrakisphosphate <-> ADP + 1D-myo-Inositol pentakisphosphate

EC 2.7.1.151, inositol-polyphosphate multikinase (SABIO-RK enzyme)
Other names: ATP:1D-myo-inositol-1,4,5-trisphosphate 6-phosphotransferase; IpK2; IP3/IP4 6-/3-kinase; IP3/IP4 dual-specificity 6-/3-kinase; IpmK; ArgRIII; AtIpk2alpha; AtIpk2beta; inositol polyphosphate 6-/3-/5-kinase
Class: Transferases > Transferring phosphorous-containing groups > Phosphotransferases with an alcohol group as acceptor